Organism: Caenorhabditis briggsae

Sub-pathway: AMP from IMP
Step 1 of 2: Adenylosuccinate synthetase, gene adss-1, UniProt A8X7H5, EC 6.3.4.4
  IMP + L-aspartate + GTP = N(6)-(1,2-dicarboxyethyl)-AMP + GDP + phosphate + 2 H(+) [RHEA:15753]
  Cofactors: Mg(2+)
  Location: Cytoplasm
  Evidence for the pathway: by sequence model
Step 2 of 2: Adenylosuccinate lyase, gene adsl-1, UniProt Q60Q90, EC 4.3.2.2
  N(6)-(1,2-dicarboxyethyl)-AMP = fumarate + AMP [RHEA:16853]
  (2S)-2-[5-amino-1-(5-phospho-beta-D-ribosyl)imidazole-4-carboxamido]succinate = 5-amino-1-(5-phospho-beta-D-ribosyl)imidazole-4-carboxamide + fumarate [RHEA:23920]
  Function: Catalyzes two non-sequential steps in de novo AMP synthesis: converts (S)-2-(5-amino-1-(5-phospho-D-ribosyl)imidazole-4-carboxamido)succinate (SAICAR) to fumarate plus 5-amino-1-(5-phospho-D-ribosyl)imidazole-4-carboxamide, and thereby also contributes to de novo IMP synthesis, and converts succinyladenosine monophosphate (SAMP) to AMP and fumarate.

Pathway: AMP biosynthesis via de novo pathway (purine metabolism) in Caenorhabditis briggsae.
